(GlcN)1 (Man)3 (EtN)3 (P)3 (protein)1 (Ino-P)1
KEGG glycan G13151

Properties:
- Composition: (GlcN)1 (Man)3 (EtN)3 (P)3 (protein)1 (Ino-P)1

Pathways:
- Glycosylphosphatidylinositol (GPI)-anchor biosynthesis (map00563)
- Metabolic pathways (map01100)

Comment:
- Same as: C22971
